Candidate Homo sapiens genes, from OCR of the figure and alias matching: IFNG, TYK2, JAK1, STAT1, STAT2, PIAS1, IRF9, BAX, IRF1
Candidate Mus musculus genes, from OCR of the figure and alias matching: Ifng, Tyk2, Jak1, Stat1, Stat2, Pias1, Irf9, Bax, Irf1

Caption: Ingenuity pathway analysis of functional relationships among genes involved in the IFN signaling pathway. Green represents downregulated gene expression in FRAT1 knockdown cells. IFN, interferon; FRAT1, frequently rearranged in advanced T-cell lymphomas 1.
Paper: STAT1 is a modulator of the expression of frequently rearranged in advanced T-cell lymphomas 1 expression in U251 cells. Geng Guo, et al. Oncol Lett. 2020 Jul;20(1):248-256. PMC7285825, F11
Pathway figure: Ingenuity pathway analysis of functional relationships among genes involved in the IFN signaling pathway
